Reaction: diphthine-[translation elongation factor 2] (MNXM1089949) + 3 S-adenosyl-L-homocysteine (MNXM1102167) = 2-[(3S)-amino-3-carboxypropyl]-L-histidyl-[translation elongation factor 2] (MNXM1091309) + 3 S-adenosyl-L-methionine (MNXM1363767)
Not balanced or not checked.
Compounds:
- diphthine-[translation elongation factor 2] (MNXM1089949; rheaG:10172)
- S-adenosyl-L-homocysteine (MNXM1102167; chebi:57856), C14H20N6O5S, charge 0, SMILES NC1=NC=NC2=C1N=CN2[C@@H]1O[C@H](CSCC[C@H]([NH3+])C(=O)[O-])[C@@H](O)[C@H]1O
- 2-[(3S)-amino-3-carboxypropyl]-L-histidyl-[translation elongation factor 2] (MNXM1091309; rheaG:9749)
- S-adenosyl-L-methionine (MNXM1363767; chebi:59789), C15H23N6O5S, charge 1, SMILES C[S+](CC[C@H]([NH3+])C(=O)[O-])C[C@H]1O[C@@H](N2C=NC3=C2N=CN=C3N)[C@H](O)[C@@H]1O

The same reaction in each source database:
- Rhea: 2-[(3S)-amino-3-carboxypropyl]-L-histidyl-[translation elongation factor 2] + 3 S-adenosyl-L-methionine = diphthine-[translation elongation factor 2] + 3 S-adenosyl-L-homocysteine + 3 H(+)

Names: diphthine synthase
EC numbers: 2.1.1.98 (diphthine synthase)
Source identifiers: Rhea 36415
MetaNetX MNXR167168
